Candidate Homo sapiens genes, from OCR of the figure and alias matching: HGF, EGF, PTEN, HK2, PDPK1, TSC2, TSC1, RHEB, PDK1, HIF1A, EIF4E

Caption: Molecular signaling and the advantages of Warburg. The PI3K-AKT-mTOR signaling pathway, which is highly deregulated in glioblastoma, directly regulates glycolysis and the tricarboxylic acid (TCA) cycle at numerous steps. AKT can promote aerobic glycolysis by promoting increases in glucose transport and hexokinase activity (HK2). Increased AKT activity can also promote ACL-dependent conversion of citrate to cytosolic acetyl-CoA for fatty acid synthesis. Increased glycolysis can promote nucleotide synthesis and generate NADH-reducing equivalents for REDOX. Inactive PKM2 can slow the rate of glycolysis diverting intermediate metabolites to anabolic pathways. mTORC1 stabilization of HIF1a can promote PDK1 activity, diverting pyruvate into lactate generation.
Paper: Metabolic reprogramming in glioblastoma: the influence of cancer metabolism on epigenetics and unanswered questions. Sameer Agnihotri, et al. Neuro Oncol. 2016 Feb;18(2):160-172. PMC4724176, F2
Pathway figure: Molecular signaling and the advantages of Warburg
